EC 3.5.1.91: N-substituted formamide deformylase (BRENDA)
Reaction: N-benzylformamide + H2O = formate + benzylamine
Class: Hydrolases > Acting on carbon-nitrogen bonds, other than peptide bonds > In linear amides
Synonyms: NfdA

Protein in Arthrobacter pascens: studied in [Fukatsu 2005a, Fukatsu 2005b, Hashimoto 2014]; nfdA (Q68AP4) [Fukatsu 2004, Matsumoto 2016]
Reaction and mechanism in Arthrobacter pascens: N-benzylformamide + H2O = formate + benzylamine (the reverse reaction of this enzyme proceeds via an ordered two-substrate, two-product (bi-bi) mechanism in which formate binds first to the enzyme active site, followed by benzylamine binding and the subsequent release of N-benzylformamide, kinetic mechanism, overview) [Hashimoto 2014]
Natural substrates and products in Arthrobacter pascens: N-benzylformamide + H2O -> formate + benzylamine [Fukatsu 2005a, Fukatsu 2004, Fukatsu 2005b, Matsumoto 2016]; N-benzylformamide + H2O <=> formate + benzylamine [Hashimoto 2014]
Substrates and products in Arthrobacter pascens: N-benzylformamide + H2O -> formate + benzylamine (NfdA expression is induced during growth on N-benzylformamide as nitrogen source) [Fukatsu 2005a]; N-butylformamide + H2O -> formate + butylamine (3.4% of activity with N-benzylformamide) [Fukatsu 2004]; mass spectra on LC-ESI-MS of the reverse-reaction products of N-substituted formamide deformylase, overview. No activity with butyrate and isobutyrate [Hashimoto 2014]; N-benzylacetamide + H2O <=> acetate + benzylamine (the enzyme catalyzes the reverse reaction from acetate and benzylamine at high substrate concentrations) [Hashimoto 2014]; N-benzylformamide + H2O <=> formate + benzylamine (the enzyme catalyzes the reverse reaction at high substrate concentrations, synthesizing N-benzylformamide from benzylamine and formate. The reverse reaction proceeds only in the presence of high substrate concentrations. Effects of pH and inhibitors on the reverse reaction are almost the same as those on the forward reaction, suggesting that the forward and reverse reactions are both catalyzed at the same catalytic site) [Hashimoto 2014]; N-benzylpropionamide + H2O <=> propionate + benzylamine (the enzyme catalyzes the reverse reaction from propionate and benzylamine at high substrate concentrations) [Hashimoto 2014]
Metals and ions in Arthrobacter pascens: Zn2+ (2.94 mol per mol of subunit) [Fukatsu 2004]; no or poor inhibition by 1 mM of LiCl, NaCl, MgCl2, CaCl2, BaCl2, MnCl2, AlCl3, Pb(NO3)2, FeSO4, FeCl3, RbCl, SrCl2, CsCl, Na2MoO4, CoCl2, NiCl2, and ZnCl2 [Hashimoto 2014]; Zn2+ (dependent on) [Matsumoto 2016]
Activators (+) in Arthrobacter pascens: ammonium persulfate (12% activation at 1 mM) [Hashimoto 2014]; diisopropyl fluorophosphate (17% activation at 1 mM) [Hashimoto 2014]; EDTA (27% activation at 1 mM) [Hashimoto 2014]; KCN (slight activation at 1 mM) [Hashimoto 2014]
Inhibitors (-) in Arthrobacter pascens: 8-hydroxyquinoline (54% inhibition) [Fukatsu 2004]; AgNO3 (0.25 mM, complete inhibition) [Fukatsu 2004]; CuCl (0.25 mM, complete inhibition) [Fukatsu 2004]; CuCl2 (0.25 mM, complete inhibition) [Fukatsu 2004]; dithiothreitol (90% inhibition) [Fukatsu 2004]; HgCl2 (0.25 mM, complete inhibition) [Fukatsu 2004]; N-ethylmaleimide (complete inhibition) [Fukatsu 2004]; o-phenanthroline (38% inhibition) [Fukatsu 2004]; p-chloromercuribenzoate (complete inhibition) [Fukatsu 2004]; phenylhydrazine (25% inhibition) [Fukatsu 2004]; SnCl2 (0.25 mM, 34% inhibition) [Fukatsu 2004]; ZnCl2 (0.25 mM, 25% inhibition) [Fukatsu 2004]; 2,2'-dipyridyl (15% inhibition at 1 mM) [Hashimoto 2014]; 2-mercaptoethanol (64% inhibition at 1 mM) [Hashimoto 2014]; 3-Phenylpropylamine (inhibits the reverse enzyme reaction) [Hashimoto 2014]; 8-hydroxyquinoline (84% inhibition at 1 mM) [Hashimoto 2014]; AgNO3 (complete inhibition at 1 mM) [Hashimoto 2014]; aminoguanidine (19% inhibition at 1 mM) [Hashimoto 2014]; aniline (a benzylamine analogue, dead-end inhibition study, overview; inhibits the reverse enzyme reaction, uncompetitive versus benzylamine, competitive versus formate) [Hashimoto 2014]; Butyrate (slight inhibition of the reverse reaction, competitive versus benzylamine, noncompetitive versus formate) [Hashimoto 2014]; CdCl2 (57% inhibition at 1 mM) [Hashimoto 2014]; CuCl (complete inhibition at 0.25 mM) [Hashimoto 2014]; CuCl2 (complete inhibition at 1 mM) [Hashimoto 2014]; dithiothreitol (complete inhibition at 1 mM) [Hashimoto 2014]; H2O2 (slight inhibition at 1 mM) [Hashimoto 2014]; HgCl2 (complete inhibition at 1 mM) [Hashimoto 2014]; Isobutyrate (slight inhibition of the reverse reaction) [Hashimoto 2014]; no or poor inhibition by 1 mM of LiCl, NaCl, MgCl2, CaCl2, BaCl2, MnCl2, AlCl3, Pb(NO3)2, FeSO4, FeCl3, RbCl, SrCl2, CsCl, Na2MoO4, CoCl2, NiCl2, and ZnCl2. No inhibition by iodoacetate, 5,5'-dithio-bis-2-nitrobenzoate, diethyldithiocarbamate, NaN3, and phenylmethanesulfonyl fluoride. Valerate, isovalerate, and caproate cannot be tested because they are insoluble in the reaction buffer [Hashimoto 2014]; N-ethylmaleimide (79% inhibition at 1 mM) [Hashimoto 2014]; o-phenanthroline (32% inhibition at 1 mM) [Hashimoto 2014]; p-chloromercuribenzoate (complete inhibition at 1 mM) [Hashimoto 2014]; phenethylamine (inhibits the reverse enzyme reaction) [Hashimoto 2014]; phenylhydrazine (23% inhibition at 1 mM) [Hashimoto 2014]; Semicarbazide (8% inhibition at 1 mM) [Hashimoto 2014]
Inhibitors (-) in Arthrobacter pascens: SnCl2 (44% inhibition at 1 mM) [Hashimoto 2014]
IC50 in Arthrobacter pascens: 13.3 mM for 3-Phenylpropylamine (pH 7.0, 25°C) [Hashimoto 2014]; 14.5 mM for aniline (pH 7.0, 25°C) [Hashimoto 2014]; 27.8 mM for phenethylamine (pH 7.0, 25°C) [Hashimoto 2014]; 275 mM for Butyrate (pH 7.0, 25°C) [Hashimoto 2014]; 280 mM for Isobutyrate (pH 7.0, 25°C) [Hashimoto 2014]
KM in Arthrobacter pascens: 0.075 mM for N-benzylformamide [Fukatsu 2004]; 7.5 mM for N-butylformamide [Fukatsu 2004]; 0.067 mM for N-benzylformamide (25°C, pH 7.5, recombinant enzyme) [Fukatsu 2005b]; bisubstrate kinetic analysis using formate and benzylamine, overview [Hashimoto 2014]; 0.075 mM for N-benzylformamide (pH 7.5, 25°C) [Hashimoto 2014]; 53.6 mM for benzylamine (pH 7.0, 25°C) [Hashimoto 2014]; 1210 mM for acetate (pH 7.0, 25°C) [Hashimoto 2014]; 3010 mM for formate (pH 7.0, 25°C) [Hashimoto 2014]; 3850 mM for propionate (pH 7.0, 25°C) [Hashimoto 2014]
kcat/KM in Arthrobacter pascens: 0.003 mM-1 s-1 for propionate (pH 7.0, 25°C) [Hashimoto 2014]; 0.008 mM-1 s-1 for acetate (pH 7.0, 25°C) [Hashimoto 2014]; 0.011 mM-1 s-1 for formate (pH 7.0, 25°C) [Hashimoto 2014]; 0.411 mM-1 s-1 for benzylamine (pH 7.0, 25°C) [Hashimoto 2014]; 687 mM-1 s-1 for N-benzylformamide (pH 7.5, 25°C) [Hashimoto 2014]
Specific activity in Arthrobacter pascens: 28.9 µmol/min/mg [Fukatsu 2004]; 28.8 µmol/min/mg [Fukatsu 2005b]
Function in Arthrobacter pascens: evolution (the enzyme belongs to the the amidohydrolase superfamily. Although N-substituted formamide deformylase is one of the amine-forming deformylases, it shows no amino acid sequence similarity to any other deformylases known so far. Contrary to expectation, the deduced amino acid sequence of N-substituted formamide deformylase exhibited the highest overall sequence identity (28%) to those of regulatory proteins) [Hashimoto 2014]; the enzyme contains (alpha/beta)8 barrel structure in the N-terminal region with five conserved residues (four histidines and one aspartic acid) [Hashimoto 2014]; physiological function (N-substituted formamide deformylase is involved in the degradation of toxic isonitriles) [Hashimoto 2014]
Variants in Arthrobacter pascens: development of six inducible shuttle vectors, pESH19cF, pESH19cR, pESH19kF, pESH19kR, pESH19aF, and pESH19aR, for Streptomyces-Escherichia coli, evaluation of stability and activity in expression of different enzymes including the N-substituted formamide deformylase as model enzymes, overview. Catechol 2,3-dioxygenase, nitrilase, and N-substituted formamide deformylase encoding genes are expressed from the different vectors as reporter genes showing that pESH19cF, pESH19kF, and pESH19aF possess inducible expression ability in Streptomyces lividans strain TK24. The stability test shows that the pSH19-derived shuttle vectors are stable in Escherichia coli strain Stbl2 and Streptomyces lividans strain TK24. Streptomyces lividans strain TK24 is the better host [Matsumoto 2016]
Subunits in Arthrobacter pascens: dimer (2 * 61000, SDS-PAGE) [Fukatsu 2004, Fukatsu 2005b]; dimer (2 * 58773, MALDI-TOF mass spectroscopy) [Fukatsu 2005b]
Molecular weight in Arthrobacter pascens: 61000 Da (2 * 61000, SDS-PAGE) [Fukatsu 2004, Fukatsu 2005b]; 121000 Da (gel filtration) [Fukatsu 2004]; 58773 Da (2 * 58773, MALDI-TOF mass spectroscopy) [Fukatsu 2005b]
pH optimum in Arthrobacter pascens: 7 [Fukatsu 2004]; 7 (reverse reaction) [Hashimoto 2014]; 7.5 (assay at) [Matsumoto 2016]
pH range in Arthrobacter pascens: 5-9 (activity range, profile overview) [Hashimoto 2014]
Temperature optimum in Arthrobacter pascens: 35 °C [Fukatsu 2004, Matsumoto 2016]; 25 °C (reverse reaction) [Hashimoto 2014]
pH stability in Arthrobacter pascens: 7.5-8.5 (stable) [Fukatsu 2004]; 6.5-9.5 (25°C, 30 min, 80% activity remaining at pH 8.0, below 20% at pH 6,5 and pH 9.5, inactivation at pH 6.0 and pH 10.0, profile overview) [Hashimoto 2014]
Thermal stability in Arthrobacter pascens: 30 °C (2% loss of activity after 30 min) [Fukatsu 2004]; 35 °C (6% loss of activity after 30 min) [Fukatsu 2004]; 40 °C (16% loss of activity after 30 min) [Fukatsu 2004]; 45 °C (25% loss of activity after 30 min) [Fukatsu 2004]; 50 °C (49% loss of activity after 30 min) [Fukatsu 2004]; 55 °C (complete loss of activity after 30 min) [Fukatsu 2004]; 45 °C (pH 7.5, 30 min, completely stable up to) [Hashimoto 2014]; 50 °C (pH 7.5, 30 min, 78% activity remaining) [Hashimoto 2014]; 55 °C (pH 7.5, 30 min, and above, no activity remaining) [Hashimoto 2014]
Cloning in Arthrobacter pascens: expression in Streptomyces lividans strain TK 24 [Fukatsu 2005b]; gene nfdA, recombinant expression of the enzyme from vectors pESH19cF-nfdA, pESH19kF-nfdA, and pESH19aF-nfdA in Escherichia coli strain Stbl2 and Streptomyces lividans strain TK24 [Matsumoto 2016]
Purification in Arthrobacter pascens: ammonium sulfate, DEAE-Sephacel, Resource ISO, Ressource Q [Fukatsu 2004]; recombinant enzyme, ammonium sulfate, DEAE-Sephacel, Resource ISO [Fukatsu 2005b]
Names used in Arthrobacter pascens: NfdA [Fukatsu 2005a, Fukatsu 2004, Fukatsu 2005b, Matsumoto 2016]

Protein in Arthrobacter pascens F164: studied in [Fukatsu 2005a, Hashimoto 2014]; nfdA (Q68AP4) [Matsumoto 2016]
Natural substrates and products in Arthrobacter pascens F164: N-benzylformamide + H2O -> formate + benzylamine [Fukatsu 2005a, Matsumoto 2016]; N-benzylformamide + H2O <=> formate + benzylamine [Hashimoto 2014]
Substrates and products in Arthrobacter pascens F164: N-benzylformamide + H2O -> formate + benzylamine (NfdA expression is induced during growth on N-benzylformamide as nitrogen source) [Fukatsu 2005a]; mass spectra on LC-ESI-MS of the reverse-reaction products of N-substituted formamide deformylase, overview. No activity with butyrate and isobutyrate [Hashimoto 2014]; N-benzylacetamide + H2O <=> acetate + benzylamine (the enzyme catalyzes the reverse reaction from acetate and benzylamine at high substrate concentrations) [Hashimoto 2014]; N-benzylformamide + H2O <=> formate + benzylamine (the enzyme catalyzes the reverse reaction at high substrate concentrations, synthesizing N-benzylformamide from benzylamine and formate. The reverse reaction proceeds only in the presence of high substrate concentrations. Effects of pH and inhibitors on the reverse reaction are almost the same as those on the forward reaction, suggesting that the forward and reverse reactions are both catalyzed at the same catalytic site) [Hashimoto 2014]; N-benzylpropionamide + H2O <=> propionate + benzylamine (the enzyme catalyzes the reverse reaction from propionate and benzylamine at high substrate concentrations) [Hashimoto 2014]

References:
[Fukatsu 2005a] Fukatsu, H.; Goda, M.; Hashimoto, Y.; Higashibata, H.; Kobayashi, M. Optimum culture conditions for the production of N-substituted formamide deformylase by Arthrobacter pascens F164 (2005), Biosci. Biotechnol. Biochem., 69, 228-230.
[Fukatsu 2004] Fukatsu, H.; Hashimoto, Y.; Goda, M.; Higashibata, H.; Kobayashi, M. Amine-synthesizing enzyme N-substituted formamide deformylase: screening, purification, characterization, and gene cloning (2004), Proc. Natl. Acad. Sci. USA, 101, 13726-13731.
[Fukatsu 2005b] Fukatsu, H.; Herai, S.; Hashimoto, Y.; Maseda, H.; Higashibata, H.; Kobayashi, M. High-level expression of a novel amine-synthesizing enzyme, N-substituted formamide deformylase, in Streptomyces with a strong protein expression system (2005), Protein Expr. Purif., 40, 212-219.
[Hashimoto 2014] Hashimoto, Y.; Sakashita, T.; Fukatsu, H.; Sato, H.; Kobayashi, M. A new synthetic route to N-benzyl carboxamides through the reverse reaction of N-substituted formamide deformylase (2014), Appl. Environ. Microbiol., 80, 61-69.
[Matsumoto 2016] Matsumoto, M.; Hashimoto, Y.; Saitoh, Y.; Kumano, T.; Kobayashi, M. Development of nitrilase promoter-derived inducible vectors for Streptomyces (2016), Biosci. Biotechnol. Biochem., 80, 1230-1237 .